ALBINISM, OCULAR, WITH LATE-ONSET SENSORINEURAL DEAFNESS (disorder)
Organism: Homo sapiens
Source: DisGeNet, disease

Members (2):
1. MITF, TYR